Organism: not recorded

## Reactions catalysed
S-Adenosylmethionine + Carnosine => S-Adenosylhomocysteine + Anserine

Enzyme or complex: Carnosine N-methyltransferase (Zgc:112985, carnmt1, UniProt Q5CZW3)